hypothetical protein (PA3750)

Organism: Pseudomonas aeruginosa PAO1
Location: Cytoplasmic Membrane
Specific function: hydrolase activity

Gene Ontology
Function: hydrolase activity